Gentamicin A (cpd01316) in ModelSEED biochemistry

formula C18H39N4O10, charge 3, mass 472.0; SMILES C[NH2+][C@@H]1[C@@H](O)[C@@H](O[C@@H]2[C@@H](O)[C@H](O[C@H]3O[C@H](CO)[C@@H](O)[C@H](O)[C@H]3N)[C@@H]([NH3+])C[C@H]2[NH3+])OC[C@H]1O; InChIKey LKKVGKXCMYHKSL-QVNYEEQUSA-Q

KEGG C01917; MetaCyc CPD-14206

Formed in:
- H2O [inside] + ATP [inside] + Gentamicin A [inside] => ADP [inside] + Phosphate [inside] + H+ [inside] + Gentamicin A [outside] (rxn18822, EC 3.6.3.44)
- O2 + S-Adenosyl-L-methionine + L-Glutamate + Gentamicin A2 => S-Adenosyl-homocysteine + 2-Oxoglutarate + H2O2 + H+ + Gentamicin A (rxn23487)
Consumed in:
- ATP + H+ + Gentamicin A => PPi + 2''-Adenylylgentamicin A (rxn15917, EC 2.7.7.46)
- S-Adenosyl-L-methionine + Gentamicin A <=> S-Adenosyl-homocysteine + H+ + Gentamicin X2 (rxn23488, EC 2.1.1.-)
- GTP + Gentamicin A <=> GDP + H+ + gentamicin A (2'')-phosphate (rxn42756)